Compound: L-N,N-Dihydroxypolyhomomethionine
KEGG compound C21537

[Properties]
  Formula: C5H11NO4S(CH2)n

[Reactions]
  L-N-Hydroxypolyhomomethionine + [Reduced NADPH---hemoprotein reductase] + Oxygen <=> L-N,N-Dihydroxypolyhomomethionine + [Oxidized NADPH---hemoprotein reductase] + H2O (R11648, EC 1.14.14.42)
  L-N,N-Dihydroxypolyhomomethionine <=> omega-(Methylthio)-(E)-alkanal oxime + CO2 + H2O (R11649, EC 1.14.14.42)

[Comment]
  Generic compound in reaction hierarchy

[Cross-references]
  PubChem: 336445175
